MNXR186368: reaction in the MetaNetX namespace

Reaction: alpha-L-arabinofuranose + 1-5-L-Arabinooligosaccharides = an alpha(1,5)-L-arabinan with alpha(1,3) branching + H2O
Mass and charge balanced.

The same reaction in each source database:
- ModelSEED rxn45569: H2O + Alpha-1-3-Branched-Arabinans = alpha-L-Arabinose + 1-5-L-Arabinooligosaccharides
